Overview of the intracellular and intercellular Notch signaling pathway
Jagged–Delta asymmetry in Notch signaling can give rise to a Sender/Receiver hybrid phenotype. Marcelo Boareto, et al. Proc Natl Acad Sci U S A. 2015 Feb 3;112(5):E402-E409. PMC4321269, F1

Overview of the intracellular and intercellular Notch signaling pathway. Notch, the transmembrane receptor of one cell, binds to Delta or Jagged, the transmembrane ligands belonging to the neighboring cell. This trans-interaction cleaves the Notch receptor to release NICD. NICD migrates to the nucleus and modulates the transcription of many genes. This modulation indirectly leads to the transcriptional activation of Notch and Jagged and inhibition of Delta. Interaction between Notch receptor and ligands (Delta or Jagged) of the same cell (cis-interaction) leads to the degradation of both the receptor and the ligand. Glycosylation of Notch by Fringe modifies Notch to have higher affinity for binding to Delta and lower affinity for binding to Jagged.
